NCOA1 (nuclear receptor coactivator 1)
Signalling relations curated in SPIKE. Organism: Homo sapiens.

Upstream: ATM regulates (effect not stated) NCOA1 by phosphorylation [Matsuoka 2007, PMID 17525332]
Upstream: COPS5 activates (+) NCOA1 by physical interaction [Vascotto 2009, PMID 19180539]
Downstream: NCOA1 activates (+) H4 by acetylation, acting on H4C15 [Allis 2007, PMID 18022353]
Downstream: NCOA1 activates (+) H3 by acetylation, acting on H3C7 [Allis 2007, PMID 18022353]
Interacts with: DOCK3 [PMID 17474147]; HNF4A [PMID 9812974]; CIB1 [PMID 17254967]; HOXC8 [PMID 17474147]; FOXA2 [PMID 11069927]; KANK2 [PMID 17476305]; CDK5R1 [PMID 17474147]; DLGAP2 [PMID 17474147]; PARD3 [PMID 17474147]; ACAP1 [PMID 17474147]; NFKB1 (Y2H) [PMID 9556555]; PDIA2 [PMID 17474147]; OGN [PMID 17474147]; FANCA [PMID 17474147]; TULP4 [PMID 17474147]; SELENON [PMID 17474147]; RTN4 [PMID 17474147]; NPHP3 [PMID 17474147]; DAP3 [PMID 17474147]; MED28 [PMID 16899217]; DOCK1 [PMID 17474147]; FCGR2C [PMID 17474147]; PRICKLE3 [PMID 17474147]; EPB41L3 [PMID 17474147]; JUN (IP) [PMID 16713569]
Interacts with: SHANK2 [PMID 17474147]; NCOA3 (Y2H) [PMID 17476305]; ZP2 [PMID 17474147]; CELSR2 [PMID 17474147]; CREBBP (IP) [PMID 11113179, 16713569]; ESR2 [PMID 10809226]; EP300 (IP) [PMID 15688032, 16713569]; POLD1 [PMID 17474147]; EXTL3 [PMID 17474147]; ABL2 [PMID 17474147]; PAGR1 (Y2H) [PMID 19039327]; EIF3D [PMID 17474147]; MTTP [PMID 17474147]; CKAP5 [PMID 17474147]; GRIP1 (Y2H) [PMID 17476305]; FASLG [PMID 19807924]; COPS5 (IP) [PMID 16713569]; RASGRF2 [PMID 17474147]; RARA (IP) [PMID 8754792, 16456540, 16713569]; RARB [PMID 8754792]; RARG [PMID 8754792]; ESR1 (IP) [PMID 16713569, 16957778]; RPL13 [PMID 17474147]; ADIG [PMID 17474147]; RXRA [PMID 17673910]
Interacts with: PPARG (IP) [PMID 9041124, 16713569]; DDX5 [PMID 7537265]; PHACTR2 [PMID 17474147]; NR4A1 (IP) [PMID 16713569]; PRMT1 (IP) [PMID 16713569]; PTK2 (IP) [PMID 16291744]; PSMB9 (IP) [PMID 16957778]; SHANK3 [PMID 17474147]; DLX4 [PMID 17474147]; AR (IP) [PMID 10601285, 12163482, 16713569, 17353003]; TBP (IP) [PMID 16713569]; ASAP1 [PMID 17474147]; NR3C1 (IP) [PMID 16713569]; PAX7 [PMID 17474147]; PAX3 [PMID 17474147]; DLGAP4 [PMID 17474147]; TAP1 (IP) [PMID 18328427]; TNS3 (IP) [PMID 19732724]; NKX2-1 [PMID 17474147]; AKAP6 [PMID 17474147]; SNX17 [PMID 17474147]; STAT3 (IP) [PMID 11773079, 16713569]; HCN2 [PMID 17474147]; DLGAP1 [PMID 17474147]; EFS [PMID 17474147]
Interacts with: MAP4K1 [PMID 17474147]; IKBKG (IP) [PMID 15749833]; SHROOM2 [PMID 17474147]; AIRE [PMID 17474147]; AKAP2 [PMID 17474147]; ASAP2 [PMID 17474147]; DUSP15 [PMID 17474147]; CUL9 [PMID 17474147]